Pathway figure: Mining RNA‐seq data reveals the massive regulon of GcvB small RNA and its physiological significance in maintaining amino acid homeostasis in Escherichia coli
Paper: Mining RNA‐seq data reveals the massive regulon of GcvB small RNA and its physiological significance in maintaining amino acid homeostasis in Escherichia coli . Masatoshi Miyakoshi, et al. Mol Microbiol. 2022 Jan;117(1):160-178. PMC9299463, F7

Caption: GcvB posttranscriptionally regulates multiple amino acid transport and biosynthetic pathways. GcvB targets regulated by either R1, R3, or both are indicated in green, red, or purple font, respectively. In the metabolic pathway map, black arrows represent the reaction steps that are posttranscriptionally regulated by GcvB. Thick arrows represent the GcvB‐regulated transporters for amino acids and dipeptides, some of which adopt multiple substrates, for example, ArgT for Arg/Lys/Orn, CycA for Gly/Ala/β‐Ala/d‐Ala/d‐Ser/cycloserine, and GltI and GltP for Glu/Asp (Table )
